Curated chemical-gene interactions, Comparative Toxicogenomics Database (part 16 of 16)
Organism: Mus musculus

- [2,4,4'-trichlorobiphenyl co-treated with the compound co-treated with 2,4,5,2',5'-pentachlorobiphenyl co-treated with 2,2',3',4,4',5-hexachlorobiphenyl co-treated with 2,4,5,2',4',5'-hexachlorobiphenyl co-treated with PCB 180] results in increased expression of UNC45B mRNA (PMID 25510870)
- [2,4,4'-trichlorobiphenyl co-treated with the compound co-treated with 2,4,5,2',5'-pentachlorobiphenyl co-treated with 2,2',3',4,4',5-hexachlorobiphenyl co-treated with 2,4,5,2',4',5'-hexachlorobiphenyl co-treated with PCB 180] results in decreased expression of UNC80 mRNA (PMID 25510870)
- [2,4,4'-trichlorobiphenyl co-treated with the compound co-treated with 2,4,5,2',5'-pentachlorobiphenyl co-treated with 2,2',3',4,4',5-hexachlorobiphenyl co-treated with 2,4,5,2',4',5'-hexachlorobiphenyl co-treated with PCB 180] results in decreased expression of UQCR10 mRNA (PMID 25510870)
- [2,4,4'-trichlorobiphenyl co-treated with the compound co-treated with 2,4,5,2',5'-pentachlorobiphenyl co-treated with 2,2',3',4,4',5-hexachlorobiphenyl co-treated with 2,4,5,2',4',5'-hexachlorobiphenyl co-treated with PCB 180] results in decreased expression of UQCR11 mRNA (PMID 25510870)
- [2,4,4'-trichlorobiphenyl co-treated with the compound co-treated with 2,4,5,2',5'-pentachlorobiphenyl co-treated with 2,2',3',4,4',5-hexachlorobiphenyl co-treated with 2,4,5,2',4',5'-hexachlorobiphenyl co-treated with PCB 180] results in decreased expression of UQCRH mRNA (PMID 25510870)
- [2,4,4'-trichlorobiphenyl co-treated with the compound co-treated with 2,4,5,2',5'-pentachlorobiphenyl co-treated with 2,2',3',4,4',5-hexachlorobiphenyl co-treated with 2,4,5,2',4',5'-hexachlorobiphenyl co-treated with PCB 180] results in decreased expression of URAD mRNA (PMID 25510870)
- [2,4,4'-trichlorobiphenyl co-treated with the compound co-treated with 2,4,5,2',5'-pentachlorobiphenyl co-treated with 2,2',3',4,4',5-hexachlorobiphenyl co-treated with 2,4,5,2',4',5'-hexachlorobiphenyl co-treated with PCB 180] results in increased expression of URB1 mRNA (PMID 25510870)
- [2,4,4'-trichlorobiphenyl co-treated with the compound co-treated with 2,4,5,2',5'-pentachlorobiphenyl co-treated with 2,2',3',4,4',5-hexachlorobiphenyl co-treated with 2,4,5,2',4',5'-hexachlorobiphenyl co-treated with PCB 180] results in increased expression of URB2 mRNA (PMID 25510870)
- [2,4,4'-trichlorobiphenyl co-treated with the compound co-treated with 2,4,5,2',5'-pentachlorobiphenyl co-treated with 2,2',3',4,4',5-hexachlorobiphenyl co-treated with 2,4,5,2',4',5'-hexachlorobiphenyl co-treated with PCB 180] results in decreased expression of USH1C mRNA (PMID 25510870)
- [2,4,4'-trichlorobiphenyl co-treated with the compound co-treated with 2,4,5,2',5'-pentachlorobiphenyl co-treated with 2,2',3',4,4',5-hexachlorobiphenyl co-treated with 2,4,5,2',4',5'-hexachlorobiphenyl co-treated with PCB 180] results in decreased expression of USP17LA mRNA (PMID 25510870)
- [2,4,4'-trichlorobiphenyl co-treated with the compound co-treated with 2,4,5,2',5'-pentachlorobiphenyl co-treated with 2,2',3',4,4',5-hexachlorobiphenyl co-treated with 2,4,5,2',4',5'-hexachlorobiphenyl co-treated with PCB 180] results in decreased expression of USP31 mRNA (PMID 25510870)
- [2,4,4'-trichlorobiphenyl co-treated with the compound co-treated with 2,4,5,2',5'-pentachlorobiphenyl co-treated with 2,2',3',4,4',5-hexachlorobiphenyl co-treated with 2,4,5,2',4',5'-hexachlorobiphenyl co-treated with PCB 180] results in increased expression of USP43 mRNA (PMID 25510870)
- [2,4,4'-trichlorobiphenyl co-treated with the compound co-treated with 2,4,5,2',5'-pentachlorobiphenyl co-treated with 2,2',3',4,4',5-hexachlorobiphenyl co-treated with 2,4,5,2',4',5'-hexachlorobiphenyl co-treated with PCB 180] results in increased expression of USP44 mRNA (PMID 25510870)
- [2,4,4'-trichlorobiphenyl co-treated with the compound co-treated with 2,4,5,2',5'-pentachlorobiphenyl co-treated with 2,2',3',4,4',5-hexachlorobiphenyl co-treated with 2,4,5,2',4',5'-hexachlorobiphenyl co-treated with PCB 180] results in increased expression of USP49 mRNA (PMID 25510870)
- [2,4,4'-trichlorobiphenyl co-treated with the compound co-treated with 2,4,5,2',5'-pentachlorobiphenyl co-treated with 2,2',3',4,4',5-hexachlorobiphenyl co-treated with 2,4,5,2',4',5'-hexachlorobiphenyl co-treated with PCB 180] results in decreased expression of UTS2 mRNA (PMID 25510870)
- [2,4,4'-trichlorobiphenyl co-treated with the compound co-treated with 2,4,5,2',5'-pentachlorobiphenyl co-treated with 2,2',3',4,4',5-hexachlorobiphenyl co-treated with 2,4,5,2',4',5'-hexachlorobiphenyl co-treated with PCB 180] results in decreased expression of UTS2B mRNA (PMID 25510870)
- [2,4,4'-trichlorobiphenyl co-treated with the compound co-treated with 2,4,5,2',5'-pentachlorobiphenyl co-treated with 2,2',3',4,4',5-hexachlorobiphenyl co-treated with 2,4,5,2',4',5'-hexachlorobiphenyl co-treated with PCB 180] results in decreased expression of UXS1 mRNA (PMID 25510870)
- [2,4,4'-trichlorobiphenyl co-treated with the compound co-treated with 2,4,5,2',5'-pentachlorobiphenyl co-treated with 2,2',3',4,4',5-hexachlorobiphenyl co-treated with 2,4,5,2',4',5'-hexachlorobiphenyl co-treated with PCB 180] results in decreased expression of V1RA8 mRNA (PMID 25510870)
- [2,4,4'-trichlorobiphenyl co-treated with the compound co-treated with 2,4,5,2',5'-pentachlorobiphenyl co-treated with 2,2',3',4,4',5-hexachlorobiphenyl co-treated with 2,4,5,2',4',5'-hexachlorobiphenyl co-treated with PCB 180] results in decreased expression of VAMP1 mRNA (PMID 25510870)
- [2,4,4'-trichlorobiphenyl co-treated with the compound co-treated with 2,4,5,2',5'-pentachlorobiphenyl co-treated with 2,2',3',4,4',5-hexachlorobiphenyl co-treated with 2,4,5,2',4',5'-hexachlorobiphenyl co-treated with PCB 180] results in increased expression of VEGFD mRNA (PMID 25510870)
- [2,4,4'-trichlorobiphenyl co-treated with the compound co-treated with 2,4,5,2',5'-pentachlorobiphenyl co-treated with 2,2',3',4,4',5-hexachlorobiphenyl co-treated with 2,4,5,2',4',5'-hexachlorobiphenyl co-treated with PCB 180] results in increased expression of VIPR1 mRNA (PMID 25510870)
- [2,4,4'-trichlorobiphenyl co-treated with the compound co-treated with 2,4,5,2',5'-pentachlorobiphenyl co-treated with 2,2',3',4,4',5-hexachlorobiphenyl co-treated with 2,4,5,2',4',5'-hexachlorobiphenyl co-treated with PCB 180] results in decreased expression of VMN1R206 mRNA (PMID 25510870)
- [2,4,4'-trichlorobiphenyl co-treated with the compound co-treated with 2,4,5,2',5'-pentachlorobiphenyl co-treated with 2,2',3',4,4',5-hexachlorobiphenyl co-treated with 2,4,5,2',4',5'-hexachlorobiphenyl co-treated with PCB 180] results in decreased expression of VMN1R231 mRNA (PMID 25510870)
- [2,4,4'-trichlorobiphenyl co-treated with the compound co-treated with 2,4,5,2',5'-pentachlorobiphenyl co-treated with 2,2',3',4,4',5-hexachlorobiphenyl co-treated with 2,4,5,2',4',5'-hexachlorobiphenyl co-treated with PCB 180] results in decreased expression of VMN1R65 mRNA (PMID 25510870)
- [2,4,4'-trichlorobiphenyl co-treated with the compound co-treated with 2,4,5,2',5'-pentachlorobiphenyl co-treated with 2,2',3',4,4',5-hexachlorobiphenyl co-treated with 2,4,5,2',4',5'-hexachlorobiphenyl co-treated with PCB 180] results in increased expression of VMN2R121 mRNA (PMID 25510870)
- [2,4,4'-trichlorobiphenyl co-treated with the compound co-treated with 2,4,5,2',5'-pentachlorobiphenyl co-treated with 2,2',3',4,4',5-hexachlorobiphenyl co-treated with 2,4,5,2',4',5'-hexachlorobiphenyl co-treated with PCB 180] results in increased expression of VMN2R123 mRNA (PMID 25510870)
- [2,4,4'-trichlorobiphenyl co-treated with the compound co-treated with 2,4,5,2',5'-pentachlorobiphenyl co-treated with 2,2',3',4,4',5-hexachlorobiphenyl co-treated with 2,4,5,2',4',5'-hexachlorobiphenyl co-treated with PCB 180] results in decreased expression of VMN2R28 mRNA (PMID 25510870)
- [2,4,4'-trichlorobiphenyl co-treated with the compound co-treated with 2,4,5,2',5'-pentachlorobiphenyl co-treated with 2,2',3',4,4',5-hexachlorobiphenyl co-treated with 2,4,5,2',4',5'-hexachlorobiphenyl co-treated with PCB 180] results in increased expression of VMN2R85 mRNA (PMID 25510870)
- [2,4,4'-trichlorobiphenyl co-treated with the compound co-treated with 2,4,5,2',5'-pentachlorobiphenyl co-treated with 2,2',3',4,4',5-hexachlorobiphenyl co-treated with 2,4,5,2',4',5'-hexachlorobiphenyl co-treated with PCB 180] results in increased expression of VMN2R86 mRNA (PMID 25510870)
- [2,4,4'-trichlorobiphenyl co-treated with the compound co-treated with 2,4,5,2',5'-pentachlorobiphenyl co-treated with 2,2',3',4,4',5-hexachlorobiphenyl co-treated with 2,4,5,2',4',5'-hexachlorobiphenyl co-treated with PCB 180] results in increased expression of VMN2R89 mRNA (PMID 25510870)
- [2,4,4'-trichlorobiphenyl co-treated with the compound co-treated with 2,4,5,2',5'-pentachlorobiphenyl co-treated with 2,2',3',4,4',5-hexachlorobiphenyl co-treated with 2,4,5,2',4',5'-hexachlorobiphenyl co-treated with PCB 180] results in increased expression of VSIG10 mRNA (PMID 25510870)
- [2,4,4'-trichlorobiphenyl co-treated with the compound co-treated with 2,4,5,2',5'-pentachlorobiphenyl co-treated with 2,2',3',4,4',5-hexachlorobiphenyl co-treated with 2,4,5,2',4',5'-hexachlorobiphenyl co-treated with PCB 180] results in decreased expression of VSTM2L mRNA (PMID 25510870)
- [2,4,4'-trichlorobiphenyl co-treated with the compound co-treated with 2,4,5,2',5'-pentachlorobiphenyl co-treated with 2,2',3',4,4',5-hexachlorobiphenyl co-treated with 2,4,5,2',4',5'-hexachlorobiphenyl co-treated with PCB 180] results in decreased expression of VTCN1 mRNA (PMID 25510870)
- [2,4,4'-trichlorobiphenyl co-treated with the compound co-treated with 2,4,5,2',5'-pentachlorobiphenyl co-treated with 2,2',3',4,4',5-hexachlorobiphenyl co-treated with 2,4,5,2',4',5'-hexachlorobiphenyl co-treated with PCB 180] results in decreased expression of VWC2L mRNA (PMID 25510870)
- [2,4,4'-trichlorobiphenyl co-treated with the compound co-treated with 2,4,5,2',5'-pentachlorobiphenyl co-treated with 2,2',3',4,4',5-hexachlorobiphenyl co-treated with 2,4,5,2',4',5'-hexachlorobiphenyl co-treated with PCB 180] results in decreased expression of WASF3 mRNA (PMID 25510870)
- [2,4,4'-trichlorobiphenyl co-treated with the compound co-treated with 2,4,5,2',5'-pentachlorobiphenyl co-treated with 2,2',3',4,4',5-hexachlorobiphenyl co-treated with 2,4,5,2',4',5'-hexachlorobiphenyl co-treated with PCB 180] results in decreased expression of WDR41 mRNA (PMID 25510870)
- [2,4,4'-trichlorobiphenyl co-treated with the compound co-treated with 2,4,5,2',5'-pentachlorobiphenyl co-treated with 2,2',3',4,4',5-hexachlorobiphenyl co-treated with 2,4,5,2',4',5'-hexachlorobiphenyl co-treated with PCB 180] results in increased expression of WDR45B mRNA (PMID 25510870)
- [2,4,4'-trichlorobiphenyl co-treated with the compound co-treated with 2,4,5,2',5'-pentachlorobiphenyl co-treated with 2,2',3',4,4',5-hexachlorobiphenyl co-treated with 2,4,5,2',4',5'-hexachlorobiphenyl co-treated with PCB 180] results in decreased expression of WDR72 mRNA (PMID 25510870)
- [2,4,4'-trichlorobiphenyl co-treated with the compound co-treated with 2,4,5,2',5'-pentachlorobiphenyl co-treated with 2,2',3',4,4',5-hexachlorobiphenyl co-treated with 2,4,5,2',4',5'-hexachlorobiphenyl co-treated with PCB 180] results in increased expression of WDR95 mRNA (PMID 25510870)
- [2,4,4'-trichlorobiphenyl co-treated with the compound co-treated with 2,4,5,2',5'-pentachlorobiphenyl co-treated with 2,2',3',4,4',5-hexachlorobiphenyl co-treated with 2,4,5,2',4',5'-hexachlorobiphenyl co-treated with PCB 180] results in decreased expression of WFDC2 mRNA (PMID 25510870)
- [2,4,4'-trichlorobiphenyl co-treated with the compound co-treated with 2,4,5,2',5'-pentachlorobiphenyl co-treated with 2,2',3',4,4',5-hexachlorobiphenyl co-treated with 2,4,5,2',4',5'-hexachlorobiphenyl co-treated with PCB 180] results in decreased expression of WNT2B mRNA (PMID 25510870)
- [2,4,4'-trichlorobiphenyl co-treated with the compound co-treated with 2,4,5,2',5'-pentachlorobiphenyl co-treated with 2,2',3',4,4',5-hexachlorobiphenyl co-treated with 2,4,5,2',4',5'-hexachlorobiphenyl co-treated with PCB 180] results in decreased expression of WNT8B mRNA (PMID 25510870)
- [2,4,4'-trichlorobiphenyl co-treated with the compound co-treated with 2,4,5,2',5'-pentachlorobiphenyl co-treated with 2,2',3',4,4',5-hexachlorobiphenyl co-treated with 2,4,5,2',4',5'-hexachlorobiphenyl co-treated with PCB 180] results in increased expression of WWOX mRNA (PMID 25510870)
- [2,4,4'-trichlorobiphenyl co-treated with the compound co-treated with 2,4,5,2',5'-pentachlorobiphenyl co-treated with 2,2',3',4,4',5-hexachlorobiphenyl co-treated with 2,4,5,2',4',5'-hexachlorobiphenyl co-treated with PCB 180] results in decreased expression of XCR1 mRNA (PMID 25510870)
- [2,4,4'-trichlorobiphenyl co-treated with the compound co-treated with 2,4,5,2',5'-pentachlorobiphenyl co-treated with 2,2',3',4,4',5-hexachlorobiphenyl co-treated with 2,4,5,2',4',5'-hexachlorobiphenyl co-treated with PCB 180] results in decreased expression of XK mRNA (PMID 25510870)
- [2,4,4'-trichlorobiphenyl co-treated with the compound co-treated with 2,4,5,2',5'-pentachlorobiphenyl co-treated with 2,2',3',4,4',5-hexachlorobiphenyl co-treated with 2,4,5,2',4',5'-hexachlorobiphenyl co-treated with PCB 180] results in increased expression of XKR7 mRNA (PMID 25510870)
- [2,4,4'-trichlorobiphenyl co-treated with the compound co-treated with 2,4,5,2',5'-pentachlorobiphenyl co-treated with 2,2',3',4,4',5-hexachlorobiphenyl co-treated with 2,4,5,2',4',5'-hexachlorobiphenyl co-treated with PCB 180] results in increased expression of XPO7 mRNA (PMID 25510870)
- [2,4,4'-trichlorobiphenyl co-treated with the compound co-treated with 2,4,5,2',5'-pentachlorobiphenyl co-treated with 2,2',3',4,4',5-hexachlorobiphenyl co-treated with 2,4,5,2',4',5'-hexachlorobiphenyl co-treated with PCB 180] results in increased expression of YPEL1 mRNA (PMID 25510870)
- [2,4,4'-trichlorobiphenyl co-treated with the compound co-treated with 2,4,5,2',5'-pentachlorobiphenyl co-treated with 2,2',3',4,4',5-hexachlorobiphenyl co-treated with 2,4,5,2',4',5'-hexachlorobiphenyl co-treated with PCB 180] results in increased expression of ZBTB10 mRNA (PMID 25510870)
- [2,4,4'-trichlorobiphenyl co-treated with the compound co-treated with 2,4,5,2',5'-pentachlorobiphenyl co-treated with 2,2',3',4,4',5-hexachlorobiphenyl co-treated with 2,4,5,2',4',5'-hexachlorobiphenyl co-treated with PCB 180] results in increased expression of ZBTB20 mRNA (PMID 25510870)
- [2,4,4'-trichlorobiphenyl co-treated with the compound co-treated with 2,4,5,2',5'-pentachlorobiphenyl co-treated with 2,2',3',4,4',5-hexachlorobiphenyl co-treated with 2,4,5,2',4',5'-hexachlorobiphenyl co-treated with PCB 180] results in increased expression of ZBTB39 mRNA (PMID 25510870)
- [2,4,4'-trichlorobiphenyl co-treated with the compound co-treated with 2,4,5,2',5'-pentachlorobiphenyl co-treated with 2,2',3',4,4',5-hexachlorobiphenyl co-treated with 2,4,5,2',4',5'-hexachlorobiphenyl co-treated with PCB 180] results in decreased expression of ZBTB49 mRNA (PMID 25510870)
- [2,4,4'-trichlorobiphenyl co-treated with the compound co-treated with 2,4,5,2',5'-pentachlorobiphenyl co-treated with 2,2',3',4,4',5-hexachlorobiphenyl co-treated with 2,4,5,2',4',5'-hexachlorobiphenyl co-treated with PCB 180] results in decreased expression of ZBTB7B mRNA (PMID 25510870)
- [2,4,4'-trichlorobiphenyl co-treated with the compound co-treated with 2,4,5,2',5'-pentachlorobiphenyl co-treated with 2,2',3',4,4',5-hexachlorobiphenyl co-treated with 2,4,5,2',4',5'-hexachlorobiphenyl co-treated with PCB 180] results in decreased expression of ZCCHC13 mRNA (PMID 25510870)
- [2,4,4'-trichlorobiphenyl co-treated with the compound co-treated with 2,4,5,2',5'-pentachlorobiphenyl co-treated with 2,2',3',4,4',5-hexachlorobiphenyl co-treated with 2,4,5,2',4',5'-hexachlorobiphenyl co-treated with PCB 180] results in increased expression of ZEB1 mRNA (PMID 25510870)
- [2,4,4'-trichlorobiphenyl co-treated with the compound co-treated with 2,4,5,2',5'-pentachlorobiphenyl co-treated with 2,2',3',4,4',5-hexachlorobiphenyl co-treated with 2,4,5,2',4',5'-hexachlorobiphenyl co-treated with PCB 180] results in increased expression of ZFHX4 mRNA (PMID 25510870)
- [2,4,4'-trichlorobiphenyl co-treated with the compound co-treated with 2,4,5,2',5'-pentachlorobiphenyl co-treated with 2,2',3',4,4',5-hexachlorobiphenyl co-treated with 2,4,5,2',4',5'-hexachlorobiphenyl co-treated with PCB 180] results in increased expression of ZFP157 mRNA (PMID 25510870)
- [2,4,4'-trichlorobiphenyl co-treated with the compound co-treated with 2,4,5,2',5'-pentachlorobiphenyl co-treated with 2,2',3',4,4',5-hexachlorobiphenyl co-treated with 2,4,5,2',4',5'-hexachlorobiphenyl co-treated with PCB 180] results in increased expression of ZFP182 mRNA (PMID 25510870)
- [2,4,4'-trichlorobiphenyl co-treated with the compound co-treated with 2,4,5,2',5'-pentachlorobiphenyl co-treated with 2,2',3',4,4',5-hexachlorobiphenyl co-treated with 2,4,5,2',4',5'-hexachlorobiphenyl co-treated with PCB 180] results in increased expression of ZFP184 mRNA (PMID 25510870)
- [2,4,4'-trichlorobiphenyl co-treated with the compound co-treated with 2,4,5,2',5'-pentachlorobiphenyl co-treated with 2,2',3',4,4',5-hexachlorobiphenyl co-treated with 2,4,5,2',4',5'-hexachlorobiphenyl co-treated with PCB 180] results in decreased expression of ZFP282 mRNA (PMID 25510870)
- [2,4,4'-trichlorobiphenyl co-treated with the compound co-treated with 2,4,5,2',5'-pentachlorobiphenyl co-treated with 2,2',3',4,4',5-hexachlorobiphenyl co-treated with 2,4,5,2',4',5'-hexachlorobiphenyl co-treated with PCB 180] results in increased expression of ZFP366 mRNA (PMID 25510870)
- [2,4,4'-trichlorobiphenyl co-treated with the compound co-treated with 2,4,5,2',5'-pentachlorobiphenyl co-treated with 2,2',3',4,4',5-hexachlorobiphenyl co-treated with 2,4,5,2',4',5'-hexachlorobiphenyl co-treated with PCB 180] results in decreased expression of ZFP367 mRNA (PMID 25510870)
- [2,4,4'-trichlorobiphenyl co-treated with the compound co-treated with 2,4,5,2',5'-pentachlorobiphenyl co-treated with 2,2',3',4,4',5-hexachlorobiphenyl co-treated with 2,4,5,2',4',5'-hexachlorobiphenyl co-treated with PCB 180] results in increased expression of ZFP369 mRNA (PMID 25510870)
- [2,4,4'-trichlorobiphenyl co-treated with the compound co-treated with 2,4,5,2',5'-pentachlorobiphenyl co-treated with 2,2',3',4,4',5-hexachlorobiphenyl co-treated with 2,4,5,2',4',5'-hexachlorobiphenyl co-treated with PCB 180] results in decreased expression of ZFP36L3 mRNA (PMID 25510870)
- [2,4,4'-trichlorobiphenyl co-treated with the compound co-treated with 2,4,5,2',5'-pentachlorobiphenyl co-treated with 2,2',3',4,4',5-hexachlorobiphenyl co-treated with 2,4,5,2',4',5'-hexachlorobiphenyl co-treated with PCB 180] results in decreased expression of ZFP385C mRNA (PMID 25510870)
- [2,4,4'-trichlorobiphenyl co-treated with the compound co-treated with 2,4,5,2',5'-pentachlorobiphenyl co-treated with 2,2',3',4,4',5-hexachlorobiphenyl co-treated with 2,4,5,2',4',5'-hexachlorobiphenyl co-treated with PCB 180] results in increased expression of ZFP397 mRNA (PMID 25510870)
- [2,4,4'-trichlorobiphenyl co-treated with the compound co-treated with 2,4,5,2',5'-pentachlorobiphenyl co-treated with 2,2',3',4,4',5-hexachlorobiphenyl co-treated with 2,4,5,2',4',5'-hexachlorobiphenyl co-treated with PCB 180] results in decreased expression of ZFP42 mRNA (PMID 25510870)
- [2,4,4'-trichlorobiphenyl co-treated with the compound co-treated with 2,4,5,2',5'-pentachlorobiphenyl co-treated with 2,2',3',4,4',5-hexachlorobiphenyl co-treated with 2,4,5,2',4',5'-hexachlorobiphenyl co-treated with PCB 180] results in increased expression of ZFP422 mRNA (PMID 25510870)
- [2,4,4'-trichlorobiphenyl co-treated with the compound co-treated with 2,4,5,2',5'-pentachlorobiphenyl co-treated with 2,2',3',4,4',5-hexachlorobiphenyl co-treated with 2,4,5,2',4',5'-hexachlorobiphenyl co-treated with PCB 180] results in decreased expression of ZFP459 mRNA (PMID 25510870)
- [2,4,4'-trichlorobiphenyl co-treated with the compound co-treated with 2,4,5,2',5'-pentachlorobiphenyl co-treated with 2,2',3',4,4',5-hexachlorobiphenyl co-treated with 2,4,5,2',4',5'-hexachlorobiphenyl co-treated with PCB 180] results in decreased expression of ZFP467 mRNA (PMID 25510870)
- [2,4,4'-trichlorobiphenyl co-treated with the compound co-treated with 2,4,5,2',5'-pentachlorobiphenyl co-treated with 2,2',3',4,4',5-hexachlorobiphenyl co-treated with 2,4,5,2',4',5'-hexachlorobiphenyl co-treated with PCB 180] results in increased expression of ZFP473 mRNA (PMID 25510870)
- [2,4,4'-trichlorobiphenyl co-treated with the compound co-treated with 2,4,5,2',5'-pentachlorobiphenyl co-treated with 2,2',3',4,4',5-hexachlorobiphenyl co-treated with 2,4,5,2',4',5'-hexachlorobiphenyl co-treated with PCB 180] results in increased expression of ZFP523 mRNA (PMID 25510870)
- [2,4,4'-trichlorobiphenyl co-treated with the compound co-treated with 2,4,5,2',5'-pentachlorobiphenyl co-treated with 2,2',3',4,4',5-hexachlorobiphenyl co-treated with 2,4,5,2',4',5'-hexachlorobiphenyl co-treated with PCB 180] results in increased expression of ZFP526 mRNA (PMID 25510870)
- [2,4,4'-trichlorobiphenyl co-treated with the compound co-treated with 2,4,5,2',5'-pentachlorobiphenyl co-treated with 2,2',3',4,4',5-hexachlorobiphenyl co-treated with 2,4,5,2',4',5'-hexachlorobiphenyl co-treated with PCB 180] results in increased expression of ZFP57 mRNA (PMID 25510870)
- [2,4,4'-trichlorobiphenyl co-treated with the compound co-treated with 2,4,5,2',5'-pentachlorobiphenyl co-treated with 2,2',3',4,4',5-hexachlorobiphenyl co-treated with 2,4,5,2',4',5'-hexachlorobiphenyl co-treated with PCB 180] results in increased expression of ZFP606 mRNA (PMID 25510870)
- [2,4,4'-trichlorobiphenyl co-treated with the compound co-treated with 2,4,5,2',5'-pentachlorobiphenyl co-treated with 2,2',3',4,4',5-hexachlorobiphenyl co-treated with 2,4,5,2',4',5'-hexachlorobiphenyl co-treated with PCB 180] results in increased expression of ZFP646 mRNA (PMID 25510870)
- [2,4,4'-trichlorobiphenyl co-treated with the compound co-treated with 2,4,5,2',5'-pentachlorobiphenyl co-treated with 2,2',3',4,4',5-hexachlorobiphenyl co-treated with 2,4,5,2',4',5'-hexachlorobiphenyl co-treated with PCB 180] results in increased expression of ZFP647 mRNA (PMID 25510870)
- [2,4,4'-trichlorobiphenyl co-treated with the compound co-treated with 2,4,5,2',5'-pentachlorobiphenyl co-treated with 2,2',3',4,4',5-hexachlorobiphenyl co-treated with 2,4,5,2',4',5'-hexachlorobiphenyl co-treated with PCB 180] results in increased expression of ZFP7 mRNA (PMID 25510870)
- [2,4,4'-trichlorobiphenyl co-treated with the compound co-treated with 2,4,5,2',5'-pentachlorobiphenyl co-treated with 2,2',3',4,4',5-hexachlorobiphenyl co-treated with 2,4,5,2',4',5'-hexachlorobiphenyl co-treated with PCB 180] results in increased expression of ZFP772 mRNA (PMID 25510870)
- [2,4,4'-trichlorobiphenyl co-treated with the compound co-treated with 2,4,5,2',5'-pentachlorobiphenyl co-treated with 2,2',3',4,4',5-hexachlorobiphenyl co-treated with 2,4,5,2',4',5'-hexachlorobiphenyl co-treated with PCB 180] results in increased expression of ZFP868 mRNA (PMID 25510870)
- [2,4,4'-trichlorobiphenyl co-treated with the compound co-treated with 2,4,5,2',5'-pentachlorobiphenyl co-treated with 2,2',3',4,4',5-hexachlorobiphenyl co-treated with 2,4,5,2',4',5'-hexachlorobiphenyl co-treated with PCB 180] results in increased expression of ZFP874B mRNA (PMID 25510870)
- [2,4,4'-trichlorobiphenyl co-treated with the compound co-treated with 2,4,5,2',5'-pentachlorobiphenyl co-treated with 2,2',3',4,4',5-hexachlorobiphenyl co-treated with 2,4,5,2',4',5'-hexachlorobiphenyl co-treated with PCB 180] results in increased expression of ZFP933 mRNA (PMID 25510870)
- [2,4,4'-trichlorobiphenyl co-treated with the compound co-treated with 2,4,5,2',5'-pentachlorobiphenyl co-treated with 2,2',3',4,4',5-hexachlorobiphenyl co-treated with 2,4,5,2',4',5'-hexachlorobiphenyl co-treated with PCB 180] results in increased expression of ZFP944 mRNA (PMID 25510870)
- [2,4,4'-trichlorobiphenyl co-treated with the compound co-treated with 2,4,5,2',5'-pentachlorobiphenyl co-treated with 2,2',3',4,4',5-hexachlorobiphenyl co-treated with 2,4,5,2',4',5'-hexachlorobiphenyl co-treated with PCB 180] results in increased expression of ZIC4 mRNA (PMID 25510870)
- [2,4,4'-trichlorobiphenyl co-treated with the compound co-treated with 2,4,5,2',5'-pentachlorobiphenyl co-treated with 2,2',3',4,4',5-hexachlorobiphenyl co-treated with 2,4,5,2',4',5'-hexachlorobiphenyl co-treated with PCB 180] results in decreased expression of ZKSCAN17 mRNA (PMID 25510870)
- [2,4,4'-trichlorobiphenyl co-treated with the compound co-treated with 2,4,5,2',5'-pentachlorobiphenyl co-treated with 2,2',3',4,4',5-hexachlorobiphenyl co-treated with 2,4,5,2',4',5'-hexachlorobiphenyl co-treated with PCB 180] results in decreased expression of ZMYND15 mRNA (PMID 25510870)
- [2,4,4'-trichlorobiphenyl co-treated with the compound co-treated with 2,4,5,2',5'-pentachlorobiphenyl co-treated with 2,2',3',4,4',5-hexachlorobiphenyl co-treated with 2,4,5,2',4',5'-hexachlorobiphenyl co-treated with PCB 180] results in decreased expression of ZNHIT6 mRNA (PMID 25510870)
- [2,4,4'-trichlorobiphenyl co-treated with the compound co-treated with 2,4,5,2',5'-pentachlorobiphenyl co-treated with 2,2',3',4,4',5-hexachlorobiphenyl co-treated with 2,4,5,2',4',5'-hexachlorobiphenyl co-treated with PCB 180] results in increased expression of ZSCAN30 mRNA (PMID 25510870)
- [2,4,4'-trichlorobiphenyl co-treated with the compound co-treated with 2,4,5,2',5'-pentachlorobiphenyl co-treated with 2,2',3',4,4',5-hexachlorobiphenyl co-treated with 2,4,5,2',4',5'-hexachlorobiphenyl co-treated with PCB 180] results in increased expression of ZSWIM6 mRNA (PMID 25510870)
- [2,4,4'-trichlorobiphenyl co-treated with the compound co-treated with 2,4,5,2',5'-pentachlorobiphenyl co-treated with 2,2',3',4,4',5-hexachlorobiphenyl co-treated with 2,4,5,2',4',5'-hexachlorobiphenyl co-treated with PCB 180] results in increased expression of ZWILCH mRNA (PMID 25510870)

Effects on cell and tissue processes:
- [2,4,4'-trichlorobiphenyl co-treated with the compound co-treated with 2,4,5,2',5'-pentachlorobiphenyl co-treated with 2,2',3',4,4',5-hexachlorobiphenyl co-treated with 2,4,5,2',4',5'-hexachlorobiphenyl co-treated with PCB 180 co-treated with APP protein modified form] results in decreased long-term memory (PMID 26480858)

Compound: 2,5,2',5'-tetrachlorobiphenyl (MeSH C009407)
